A mathematical model

Component contraction
  values: L_1 = -24 mm, L_2 = -14 mm, L_3 = 4 mm, L_4 = 14 mm, f_c = 0.51 newton, v_max = -152 mm per second, curv = 9.5, k_1 = 0.0064 newton, k_2 = 0.414 per mm, F_1 = 8.9 newton, d_LSEC1 = 2.9 mm, k_sh = 2.5, L_m = 2.6 mm, F_im = 20.6 newton, tau = 0.065 second, delta_L_sec1 = 4.1 mm, k = 8.2 newton per mm, L_cc = 0.2 mm, A = 1
  delta_L_sec = L_mtc - L_cc - L_m
  f_sec = {F_1 / (exp(k_sh) - 1) * (exp(k_sh * delta_L_sec / delta_L_sec1) - 1) if delta_L_sec > 0 and delta_L_sec < delta_L_sec1; F_1 + k * (delta_L_sec - delta_L_sec1) if delta_L_sec <= delta_L_sec1}
  v_cc = 1 / f_v * f_sec / (A * f_L * F_im)
  d(L_cc)/dtime = v_cc
  f_v = (v_max - v_cc) / (v_max + v_cc * curv)
  f_L = {f_c / (L_2 - L_1) * (L_cc - L_1) if L_cc >= L_1 and L_cc <= L_2; (1 - f_c) / (-L_2) * (L_cc - L_2) if L_cc > L_2 and L_cc <= 0; 1 if L_cc > 0 and L_cc <= L_3; (-1) / (L_4 - L_3) * (L_cc - L_3) if L_cc > L_3 and L_cc <= L_4}
  L_mtc = {0.29 if time <= 1; 0.22 if time > 1 and time < 5; otherwise 0.19}

This is Nonlinearities make a difference: comparison of two common Hill-type models with real muscle (CellML model, repository biosimulations/biosimulations-physiome).

Publication: PMID 18049823

This CellML model represents the [CC] model from the original published paper. Parameter values have been taken from table 2, SOL1 for the [CC] model. The CellML model runs in OpenCell to recreate the published results. The units have been checked and are consistent. The model will not run in COR due to the presence of differential algebraic equations - or "circular arguments".
ABSTRACT: Compared to complex structural Huxley-type models, Hill-type models phenomenologically describe muscle contraction using only few state variables. The Hill-type models dominate in the ever expanding field of musculoskeletal simulations for simplicity and low computational cost. Reasonable parameters are required to gain insight into mechanics of movement. The two most common Hill-type muscle models used contain three components. The series elastic component is connected in series to the contractile component. A parallel elastic component is either connected in parallel to both the contractile and the series elastic component (model [CC+SEC]), or is connected in parallel only with the contractile component (model [CC]). As soon as at least one of the components exhibits substantial nonlinearities, as, e.g., the contractile component by the ability to turn on and off, the two models are mechanically different. We tested which model ([CC+SEC] or [CC]) represents the cat soleus better. Ramp experiments consisting of an isometric and an isokinetic part were performed with an in situ cat soleus preparation using supramaximal nerve stimulation. Hill-type models containing force-length and force-velocity relationship, excitation-contraction coupling and series and parallel elastic force-elongation relations were fitted to the data. To test which model might represent the muscle better, the obtained parameters were compared with experimentally determined parameters. Determined in situations with negligible passive force, the force-velocity relation and the series elastic component relation are independent of the chosen model. In contrast to model [CC+SEC], these relations predicted by model [CC] were in accordance with experimental relations. In conclusion model [CC] seemed to better represent the cat soleus contraction dynamics and should be preferred in the nonlinear regression of muscle parameters and in musculoskeletal modeling.
The original paper is cited below:
Nonlinearities make a difference: comparison of two common Hill-type models with real muscle, Tobias Siebert, Christian Rode, Walter Herzog, Olaf Till and Reinhard Blickhan, 2008, Biological Cybernetics, 98, 133-143. PubMed ID: 18049823